# yfkA to yfkC operon

Organism: Bacillus subtilis 168
Source: SubtiWiki

Genes in order:
1. yfkA (BSU_07955): putative Fe-S oxidoreductase
2. yfkC (BSU_07940): mechanosensitive channel, similar to MscS
